Curated chemical-gene interactions, Comparative Toxicogenomics Database
Organism: Chlorocebus aethiops

Effects on cell and tissue processes:
- [apilimod co-treated with the compound] results in decreased viral entry into host cell, in Vero Cells (PMID 34406858)

Compound: nafamostat (MeSH C032855)
